PYGO1 (Homo sapiens): relations recorded in Comparative Toxicogenomics Database
Gene-to-gene relations here were derived automatically, often by joining two papers through a shared chemical. They need not mean that one gene acts on the other.

PYGO1 has its expression controlled by NOG [PMID 27188386]; TGFB1 [PMID 30165855].
PYGO1 is affected by 17beta-estradiol [PMID 30165855, 31614463]; 17beta-hydroxy-5alpha-androstan-3-one [PMID 29581250]; FR900359 [PMID 37730182]; Zinc deficiency [PMID 18356318]; aflatoxin B1 [PMID 22100608, 30157460]; all-trans-retinoic acid [PMID 23724009]; amiodarone [PMID 19774075]; benzo[a]pyrene [PMID 22228805, 27901495, 32234424]; butanal [PMID 26079696]; diallyl trisulfide [PMID 34995734]; dorsomorphin [PMID 27188386]; geldanamycin [PMID 26705709]; p-chloromercuribenzoic acid [PMID 26272509, 27188386]; phenylmercury acetate [PMID 26272509, 27188386]; silver molecular entity [PMID 29703973]; sunitinib [PMID 31533062]; torcetrapib [PMID 23228038]; valproic acid [PMID 23179753, 27188386, 28001369]; vorinostat [PMID 27188386].